# VSAK1_25095 regulon

Organism: Photobacterium profundum SS9
Source: RegPrecise 3
Regulator type: Transcription factor
Size: 13 genes in 7 operons
Method: comparative genomics reconstruction; positions are relative to the first gene's start codon

Regulated operons:
Operon PA1513
  Site: CGGTATACAA at -91 (score 3.7)
  PA1513 (PBPRA2259): conserved hypothetical membrane protein, paralogue of Y20848
Operon PA1517-uraO-alc-allA
  Sites: ATGTACACAA at -323 (score 4.1); TTGTATACAA at -154 (score 4.7)
  PA1517 (PBPRA2263): putative uricase
  uraO (PBPRA2262): Urate oxidase (EC 1.7.3.3)
  alc (PBPRA2261): Allantoicase (EC 3.5.3.4)
  allA (PBPRA2260): Ureidoglycolate hydrolase (EC 3.5.3.19)
Operon VSAK1_25095
  Site: TTGTACACAA at -100 (score 4.8)
  VSAK1_25095 (PBPRA2242): Transcriptional regulator, GntR family
Operon PA1518
  Sites: TTGTATACAA at -234 (score 4.7); TTGTGTACAT at -65 (score 4.1)
  PA1518 (PBPRA2264): 5-hydroxyisourate hydrolase
Operon PA1519
  Site: TTGTATACAA at -231 (score 4.7)
  PA1519 (PBPRA2265): Xanthine/uracil/thiamine/ascorbate permease family protein
Operon VSAK1_24900-VSAK1_24905-VSAK1_24910
  Sites: TTGTATACAT at -284 (score 4); TTGTATACAA at -29 (score 4.7)
  VSAK1_24900 (PBPRA2275): Glyoxylate carboligase (EC 4.1.1.47)
  VSAK1_24905 (PBPRA2274): Hydroxypyruvate isomerase (EC 5.3.1.22)
  VSAK1_24910 (PBPRA2273): 2-hydroxy-3-oxopropionate reductase (EC 1.1.1.60)
Operon VSAK1_24895-glcG
  Sites: TTGTATACAA at -301 (score 4.7); ATGTATACAA at -46 (score 4)
  VSAK1_24895 (PBPRA2276): malate synthase
  glcG (PBPRA2277): GLCG PROTEIN

Biological process: Xanthine utilization; Allantoin utilization
Regulator family: GntR/Others
Regulator locus tag: PBPRA2242
Regulog: VSAK1_25095 - Vibrionales
